Operon: yieH
Organism: Escherichia coli K-12 MG1655
Source: RegulonDB 14.5
Location: 3896774-3897439, forward strand
Promoter sequences: the transcription start is the capital letter

Genes in order:
1. yieH (b3715): 6-phosphogluconate phosphatase

Transcription units:
- yieH; repressed by Nac. Weak evidence.
